H139Hfs13* PPM1K causes a mild variant of MSUD

Organism: Homo sapiens
Source: Reactome R-HSA-9912529

Part of: Maple Syrup Urine Disease

PPM1K is a mitochondrial protein phosphatase that removes the inhibitory phosphorylation from the E1 beta subunit of branched-chain ketoacid dehydrogenase (BCKDH) to restore BCKDH activity (Lu et al, 2007; Lu et al, 2009 a, b; Wynn et al, 2012; Zhou et al, 2012).
BCKDH is responsible for the oxidative decarboxylation of branched-chain amino acid (BCAA) derivatives of leucine, valine and isoleucine, providing acetyl CoA and succinyl CoA intermediates for the Krebs Cycle (reviewed in Strauss et al, 2020; Zhang et al, 2023). Loss-of-function mutations in subunits of BCKDH cause accumulation of toxic BCAAs in the urine, neurological defects and are the cause of Maple Syrup Urine disease (MSUD). More recently, a frameshift mutation in PPM1K was identified as the probable cause of a mild variant of MSUD (Oyarzabal et al, 2012). This frameshift introduces a stop codon at residue 151, destabilizing the protein, and transfection of PPM1K-deficient fibroblast lines with WT PPM1K restores BCKDH activity (Oyarzabal et al, 2012).
PMID: 19426872, 22291014, 37432261, 22589535, 19411760, 17374715, 23086801, 20301495

Steps:

Step 1: H139Hfs13* PPM1K does not dephosphorylate BCKDH
A mild variant of Maple Syrup Urine disease has been identified in patient with a frameshift mutation in the BCKDH phosphatase PPM1K. H139Hfs13* PPM1K is destabilized as a result of premature truncation at residue 151 and is the presumptive cause of clinical phenotypes manifested by the patient (Oyarzabal et al, 2012).
Failed reaction: it does not take place, and no products form. Normal inputs: p-BCKDH + H2O
Compartment: mitochondrial matrix
Defective catalyst: H139Hfs13* PPM1K:Mn2+, lacking its normal protein serine/threonine phosphatase activity (active unit: H139Hfs13* PPM1K) (EC 3.1.3.16)
Where:
  p-BCKDH = complex of 6 DLD dimer:2xFAD, 24 Lipo-K105-DBT, 12 BCKDHA:p-BCKDHB tetramer
  DLD dimer:2xFAD = complex of 2 DLD, 2 FAD
  Lipo-K105-DBT: with N6-lipoyl-L-lysine at 105
  BCKDHA:p-BCKDHB tetramer = complex of 2 BCKDHA, 2 TDP, 2 p-S342-BCKDHB
  TDP = thiamine(1+) diphosphate(3-)
  p-S342-BCKDHB: with O-phospho-L-serine at 342
  H139Hfs13* PPM1K:Mn2+ = complex of H139Hfs13* PPM1K, Mn2+
  H139Hfs13* PPM1K: with Replacement of residues 139 to 150 by HPMGEMYYGFAS
PMID: 23086801

Genes (5): BCKDHA, BCKDHB, DBT, DLD, PPM1K